MNXR120357: reaction in the MetaNetX namespace

Reaction: (S)-2-amino-6-oxohexanoate (MNXM1364547) + a holo-[LYS2 L-2-aminoadipyl-carrier-protein] (MNXM147419) + NADP(+) (MNXM5) = O-(S-L-2-aminoadipylpantetheine-4'-phosphoryl)-L-serine residue (MNXM146205) + H(+) (MNXM1) + NADPH (MNXM738702)
Mass and charge balanced.
Compounds:
- (S)-2-amino-6-oxohexanoate (MNXM1364547; chebi:58321), C6H11NO3, charge 0, SMILES [NH3+][C@@H](CCCC=O)C(=O)[O-]
- a holo-[LYS2 L-2-aminoadipyl-carrier-protein] (MNXM147419; metacycM:Holo-LYS2-peptidyl-carrier-protein), C14H25N3O8PS*2, charge -1, SMILES [*]N[C@@H](COP(=O)([O-])OCC(C)(C)[C@@H](O)C(=O)NCCC(=O)NCCS)C([*])=O
- NADP(+) (MNXM5; chebi:58349), C21H25N7O17P3, charge -3, SMILES NC(=O)C1=CC=C[N+]([C@@H]2O[C@H](COP(=O)([O-])OP(=O)([O-])OC[C@H]3O[C@@H](N4C=NC5=C4N=CN=C5N)[C@H](OP(=O)([O-])[O-])[C@@H]3O)[C@@H](O)[C@H]2O)=C1
- O-(S-L-2-aminoadipylpantetheine-4'-phosphoryl)-L-serine residue (MNXM146205; chebi:87131), C20H34N4O11PS*2, charge -1, SMILES [*]N[C@@H](COP(=O)([O-])OCC(C)(C)[C@@H](O)C(=O)NCCC(=O)NCCSC(=O)CCC[C@H]([NH3+])C(=O)[O-])C([*])=O
- H(+) (MNXM1; mnx:PROTON), H, charge 1, SMILES [H+]
- NADPH (MNXM738702; chebi:57783), C21H26N7O17P3, charge -4, SMILES NC(=O)C1=CN([C@@H]2O[C@H](COP(=O)([O-])OP(=O)([O-])OC[C@H]3O[C@@H](N4C=NC5=C4N=CN=C5N)[C@H](OP(=O)([O-])[O-])[C@@H]3O)[C@@H](O)[C@H]2O)C=CC1

The same reaction in each source database:
- MetaCyc RXN-16758: (S)-2-amino-6-oxohexanoate + a holo-[LYS2 L-2-aminoadipyl-carrier-protein] + NADP+ <= an L-2-aminoadipyl-[LYS2 L-2-aminoadipyl-carrier-protein] + NADPH + H+
